MNXR156686: Exchange of ArgArgLys

Reaction: Arginyl-Arginyl-Lysine [side 1] = Arginyl-Arginyl-Lysine [side 2]
Mass and charge balanced. Transport between compartments.
Compounds:
- Arginyl-Arginyl-Lysine (MNXM744621; biggM:argarglys), C18H41N10O4, charge 3, SMILES NC(=[NH2+])NCCC[C@@H](N)C(=O)N[C@@H](CCCNC(N)=[NH2+])C(=O)N[C@H](CCCC[NH3+])C(=O)O

The same reaction in each source database:
- BiGG EX_argarglys_e (Exchange of ArgArgLys): Arginyl-Arginyl-Lysine [model boundary] = Arginyl-Arginyl-Lysine [extracellular]
